Reaction: H+ + L-Methionine + NADPH + O2 <-> H2O + NADP+ + L-Methionine S-oxide (SABIO-RK)

Rattus norvegicus: flavin-containing monooxygenase (EC 1.14.13.8), Fmo1 (P36365). Source: Characterization of the methionine S-oxidase activity of rat liver and kidney microsomes: immunochemical and kinetic evidence for FMO3 being the major catalyst (PMID 8806760).
  - NADPH + H+ + O2 + L-Methionine => L-Methionine S-oxide + NADP+ + H2O; tissue liver; pH 7.4, 37 °C; concentration(unknown compound) 0.006 mg/ml, Km(L-Methionine) 0.048 M, Vmax/Km(L-Methionine) 0.00044 l g^-1 s^-1, concentration(L-Methionine) 0.0075 to 0.04 M, concentration(NADPH) 0.002 M, Vmax 2.11e-05 mol s^-1 g^-1
Rattus norvegicus: flavin-containing monooxygenase (EC 1.14.13.8), Fmo3 (Q9EQ76). Source: Characterization of the methionine S-oxidase activity of rat liver and kidney microsomes: immunochemical and kinetic evidence for FMO3 being the major catalyst (PMID 8806760).
  - H+ + L-Methionine + NADPH + O2 => L-Methionine S-oxide + H2O + NADP+; tissue liver; pH 7.4, 37 °C; concentration(unknown compound) 0.004 mg/ml, Vmax 4.35e-06 mol s^-1 g^-1, Km(L-Methionine) 0.0034 M, concentration(NADPH) 0.002 M, concentration(L-Methionine) 0.0025 to 0.04 M, Vmax/Km(L-Methionine) 0.001298 l g^-1 s^-1
Rattus norvegicus: flavin-containing monooxygenase (EC 1.14.13.8), Fmo3 (Q9EQ76), Fmo1 (P36365). Source: Characterization of the methionine S-oxidase activity of rat liver and kidney microsomes: immunochemical and kinetic evidence for FMO3 being the major catalyst (PMID 8806760).
  - L-Methionine + NADPH + H+ + O2 => L-Methionine S-oxide + NADP+ + H2O; tissue liver; inhibited by Methimazole; rate law Inhibition; pH 7.6, 37 °C; concentration(L-Methionine) 0.005 to 0.02 M, concentration(NADPH) 0.002 M, Ki(Methimazole) 0.001239 M, concentration(unknown compound) 0.6 to 4.2 mg/ml, concentration(Methimazole) 2e-06 to 0.0001 M
  - NADPH + L-Methionine + H+ + O2 => H2O + L-Methionine S-oxide + NADP+; tissue kidney; inhibited by Methimazole; rate law Inhibition; pH 7.6, 37 °C; Ki(Methimazole) 4.5e-05 M, concentration(L-Methionine) 0.005 to 0.02 M, concentration(NADPH) 0.002 M, concentration(Methimazole) 2e-06 to 0.0001 M, concentration(unknown compound) 0.6 to 4.2 mg/ml
  - L-Methionine + O2 + NADPH + H+ => L-Methionine S-oxide + H2O + NADP+; tissue liver; pH 7.4, 37 °C; concentration(L-Methionine) 0.0025 to 0.04 M, concentration(unknown compound) 0.6 to 4.2 mg/ml, Vmax 6e-08 mol s^-1 g^-1, concentration(NADPH) 0.002 M, Vmax/Km(L-Methionine) 8.5e-06 l g^-1 s^-1, Km(L-Methionine) 0.007 M
  - O2 + H+ + NADPH + L-Methionine => NADP+ + H2O + L-Methionine S-oxide; tissue kidney; pH 7.4, 37 °C; Vmax 1.183e-07 mol s^-1 g^-1, concentration(L-Methionine) 0.0025 to 0.04 M, Km(L-Methionine) 0.0146 M, concentration(NADPH) 0.002 M, concentration(unknown compound) 0.6 to 4.2 mg/ml, Vmax/Km(L-Methionine) 8.167e-06 l g^-1 s^-1